Other reactions (part 7 of 36)

ModelSEED model template for mycobacteria. Each reaction is followed by the functional roles that bring it into a model.

NADP + (3R)-3-hydroxy-stearoyl-CoA <=> NADPH + H+ + 3-Oxostearoyl-CoA (rxn23530; gapfilling)
NADP + (3R)-3-hydroxy-behenoyl-CoA <=> NADPH + H+ + 3-oxo-behenoyl-CoA (rxn23531; gapfilling)
NADP + (3R)-3-hydroxy-arachidoyl-CoA <=> NADPH + H+ + 3-oxo-arachidoyl-CoA (rxn23534; gapfilling)
NADP + (3R)-3-hydroxy-lignoceroyl-CoA <=> NADPH + H+ + 3-oxo-lignoceroyl-CoA (rxn23535; gapfilling)
NADP + (3R)-3-hydroxy-cerotoyl-CoA <=> NADPH + H+ + 3-oxo-cerotoyl-CoA (rxn23536; gapfilling)
H2O + Octadecanal => Formate + H+ + Heptadecane (rxn23545; gapfilling)
NADPH + H+ + Presqualene diphosphate => NADP + PPi + C30 botryococcene (rxn23549; gapfilling)
H+ + Malonyl-CoA + Lignoceroyl-CoA => CoA + CO2 + 3-oxo-cerotoyl-CoA (rxn23557; gapfilling)
(3R)-3-hydroxy-arachidoyl-CoA <=> H2O + (2E)-arachidoenoyl-CoA (rxn23565; gapfilling)
2 trans,trans,cis-Geranylgeranyl diphosphate => 2 PPi + 15-cis-Phytoene (rxn23581; gapfilling)
S-Adenosyl-L-methionine + 18S-rRNA-pseudouridine-1191 <=> S-Adenosyl-homocysteine + H+ + 18S-rRNA-N1-methylpseudouridine-1191 (rxn23586; gapfilling)
H2O + O2 + N-Alkylglycine <=> H2O2 + Glyoxalate + Alkylamines (rxn23600; gapfilling)
(3R)-11-cis-3-hydroxyretinal + Retinoid-binding-proteins <=> H2O + 3R-11-cis-3-hydroxyretinal-RBPs (rxn23614; gapfilling)
(3R)-all-trans-3-hydroxyretinal + Retinoid-binding-proteins <=> H2O + 3R-All-trans-3-hydroxyretinal-RBPs (rxn23615; gapfilling)
NADP + 3R-all-trans-3-hydroxyretinol-RBPs <=> NADPH + H+ + 3R-All-trans-3-hydroxyretinal-RBPs (rxn23616; gapfilling)
3R-all-trans-3-hydroxyretinol-RBPs <=> 3S-all-trans-3-hydroxyretinol-RBPs (rxn23623; gapfilling)
NADP + All-trans-3-hydroxyretinol-RBPs <=> NADPH + H+ + All-trans-3-hydroxyretinal-RBPs (rxn23624; gapfilling)
All-trans-3-hydroxyretinol-RBPs <=> 11-cis-3-hydroxyretinol-RBPs (rxn23625; gapfilling)
O2 + 5-Nitrosalicylate <=> Nitrite + 2-oxo-3-(5-oxofuran-2-ylidene)propanoate (rxn23627; gapfilling)
NADP + CPD-14358 <=> NADPH + H+ + CPD-14357 (rxn23636; gapfilling)
CPD-14358 <=> H+ + (4S)-2-acetyl-3,4,8,10,11,12-hexahydroxy-1,4-dihydrotetracen-1-one + Polyketide-ACP-Proteins (rxn23637; gapfilling)
3-(4-hydroxyphenyl)-3-hydroxy-propanoyl-CoA <=> Acetyl-CoA + p-Hydroxybenzaldehyde (rxn23641; gapfilling)
2 S-Adenosyl-L-methionine + Glycine => 2 S-Adenosyl-homocysteine + 2 H+ + Dimethylglycine (rxn23648; gapfilling)
3 S-Adenosyl-L-methionine + Glycine <=> 3 S-Adenosyl-homocysteine + 3 H+ + BET (rxn23650; gapfilling)
H+ + Ethanol + Oleate <=> H2O + Ethyl_oleate (rxn23664; gapfilling)
1-(9Z-octadecenoyl)-2-hexadecanoyl-3-O-beta-D-galactosyl-sn-glycerol <=> 2 H+ + 1-(9Z-octadecenoyl)-2-(7Z-hexadecenoyl)-3-O-beta-D-galactosyl-sn-glycerol, (rxn23728; gapfilling)
H2O => alpha-Maltose (rxn23745; gapfilling)
H2O + 6G,6-kestotetraose <=> D-Fructose + 6G-kestotriose (rxn23751; gapfilling)
2 H2O + GDP-L-galactose => Phosphate + 2 H+ + GMP + beta-L-galactose (rxn23753; gapfilling)
H2O <=> 1-4-alpha-D-galacturonosyl (rxn23770; gapfilling)
Glucoiberverin <=> Glucoiberin (rxn23784; gapfilling)
H2O + 3,6-lactone of 3-hydroxyadinyl-CoA => H+ + (3S)-3-Hydroxyadipyl-CoA (rxn23790; gapfilling)
H2O + NAD + 1-Hydro-1,1a-dihydroxy-9-fluorenone <=> NADH + 2 H+ + 2,3-Dihydroxy-2'-carboxybiphenyl (rxn23793; gapfilling)
S-(Hydroxymethyl)glutathione + NAD-P-OR-NOP <=> H+ + S-Formylglutathione + NADH-P-OR-NOP (rxn23825; gapfilling)
DMI => H2O + (-)-Medicarpin (rxn23870; gapfilling)
H2O + 6-aminohexanoate oligomer <=> N-(6-Aminohexanoyl)-6-aminohexanoate (rxn23884; gapfilling)
O2 + 4 H+ + Isethionate + Acceptor <=> 2 H2O + Sulfoacetaldehyde + Donor-H2 (rxn23912; gapfilling)
UDP-glucose + N-Benzyladenine <=> UDP + H+ + benzyladenine-7-N-glucoside (rxn23991; gapfilling)
UDP-glucose + N-Benzyladenine <=> UDP + H+ + benzyladenine-9-N-glucoside (rxn23993; gapfilling)
UDP-glucose + Kinetin <=> UDP + H+ + kinetin-7-N-glucoside (rxn23995; gapfilling)
UDP-glucose + Kinetin <=> UDP + H+ + kinetin-9-N-glucoside (rxn23997; gapfilling)
NADPH + O2 + H+ + 5-Epiaristolochene => H2O + NADP + 1beta-hydroxy-5-epiaristolochene (rxn24012; gapfilling)
NADPH + O2 + H+ + 5-Epiaristolochene => H2O + NADP + 1-deoxy-capsidiol (rxn24013; gapfilling)
NADPH + (Z)-2-methylpropanal-oxime => H2O + NADP + H+ + Isobutyronitrile (rxn24044; gapfilling)
O2 + 2 H+ + Tryptophol => H2O + indole-3-glycol (rxn24074; gapfilling)
Tryptophol + NAD-P-OR-NOP <=> H+ + Indoleacetaldehyde + NADH-P-OR-NOP (rxn24107; gapfilling)
Tyramine => 4-Hydroxyphenylacetaldehyde (rxn24117; gapfilling)
3 H2O + trimethylaminoacetone => CO2 + 9 H+ + BET (rxn24121; gapfilling)
2-amino-4-carboxypyrimidine => 2-hydroxy-4-carboxypyrimidine (rxn24125; gapfilling)
H2O + D,L-malic semialdehyde + NAD-P-OR-NOP <=> 2 H+ + L-Malate + NADH-P-OR-NOP (rxn24126; gapfilling)
NADH + O2 + H+ + Dibenzothiophene <=> H2O + NAD + DBTO (rxn24135; gapfilling)
H2O + R-2-Haloacids <=> Halides + R-2-Hydroxyacids (rxn24143; gapfilling)
H2O + CPD-5727 <=> FORMYL-THF-GLU-N (rxn24147; gapfilling)
H2O + Acceptor + 3-methyl-1-benzazine <=> 3-Methyl-quinolin-2-ol + Donor-H2 (rxn24154; gapfilling)
H2O + O2 + Spermine => H2O2 + 1,3-Propanediamine + 1-(3-aminopropyl)-4-aminobutanal (rxn24156; gapfilling)
S-Adenosyl-homocysteine + H+ + Trimethylalanine => S-Adenosyl-L-methionine + N,N-dimethyl-beta-alanine (rxn24164; gapfilling)
S-Adenosyl-L-methionine + Benzoate <=> S-Adenosyl-homocysteine + methylbenzoate (rxn24198; gapfilling)
2 NADPH + 5-Dehydroepisterol => 2 NADP + 24-Methylenecholesterol (rxn24240; gapfilling)
Campest-4-en-3beta-ol => 2 H+ + Campest-4-en-3-one (rxn24245; gapfilling)
O2 + Cathasterone + Donor-H2 <=> H2O + Teasterone + Acceptor (rxn24250; gapfilling)
H2O + 1D-myo-inositol (1,2,3,5,6) pentakisphosphate <=> Phosphate + 1D-myo-inositol (1,2,5,6) tetrakisphosphate (rxn24266; gapfilling)
H2O + 1D-myo-inositol (1,2,3,5,6) pentakisphosphate <=> Phosphate + 1D-myo-inositol (1,2,3,6) tetrakisphosphate (rxn24271; gapfilling)
H2O + 2 H+ + Creatinine <=> Acetate + Methylguanidine (rxn24276; gapfilling)
H2O + Inositol 1,2,3,5,6-pentakisphosphate <=> Phosphate + 1D-myo-inositol (1,2,3,4) tetrakisphosphate (rxn24279; gapfilling)
O-Acetyl-L-serine + 3,4-Dihydroxypyridine => Acetate + H+ + L-Mimosine (rxn24297; gapfilling)
H2O + D-Arginine + Acceptor <=> NH3 + 2-Oxo-5-guanidinopentanoate + Donor-H2 (rxn24307; gapfilling)
H2O + Formylisoglutamine <=> Formate + L-isoglutamine (rxn24322; gapfilling)
H2O + 7-Methylxanthosine <=> H+ + 7-Methylxanthine + RIBOSE (rxn24323; gapfilling)
S-Adenosyl-L-methionine + Pinosylvin <=> S-Adenosyl-homocysteine + H+ + 5-Methoxy-3-stilbenol (rxn24329; gapfilling)
NADPH + H+ + 3-(3,4-Dihydroxyphenyl)pyruvate <=> NADP + R(+)-3,4-dihydroxyphenyllactate (rxn24341; gapfilling)
NADPH + H+ + GG-chl a => NADP + dihydroGG-chl a (rxn24358; gapfilling)
POLY-GLUCOSYLATED-GLYCOGENINS <=> Glycogens (rxn24365; gapfilling)
NAD + 2-methyl-n-butanol <=> NADH + H+ + 2-Methylbutanal (rxn24383; gapfilling)
Malonyl-CoA + Very-long-Chain-234-Saturated-acyl-CoAs <=> CoA + CO2 + Very-Long-Chain-oxoacyl-CoAs (rxn24385; gapfilling)
NADP + Very-Long-Chain-3-Hydroxyacyl-CoAs <=> NADPH + H+ + Very-Long-Chain-oxoacyl-CoAs (rxn24388; gapfilling)
(3R)-3-hydroxy-stearoyl-CoA <=> H2O + (2E)-Octadecenoyl-CoA (rxn24391; gapfilling)
H2O + NADPH <=> NADH + Phosphate (rxn24404; gapfilling)
NAD + 3-hydroxypropyl methyl sulfide <=> NADH + H+ + MTAL (rxn24405; gapfilling)
1-4-alpha-D-Glucan <=> Starch (rxn24407; gapfilling)
NADP + Very-long-Chain-234-Saturated-acyl-CoAs <=> NADPH + H+ + Very-Long-Chain-Trans-23-Dehydroacyl-CoA (rxn24409; gapfilling)
NAD + Oxo-glutarate-dehydrogenase-DH-lipoyl <=> NADH + H+ + Oxo-glutarate-dehydrogenase-lipoyl (rxn24411; gapfilling)
H2O + Citraconate <=> beta-erythro-methylmalate (rxn24418; gapfilling)
S-Adenosyl-L-methionine + Desmethylxanthohumol <=> S-Adenosyl-homocysteine + H+ + Xanthohumol (rxn24462; gapfilling)
NADPH + 2-trans-4-cis-dienoyl-CoAs <=> NADP + H+ + Trans-3-enoyl-CoAs (rxn24470; gapfilling)
NADPH + O2 + H+ + cholestanol => H2O + NADP + (22alpha)-hydroxy-cholestanol (rxn24495; gapfilling)
O2 + 5,6-epoxy-3-hydroxy-12'-apo-beta-caroten-12'-al => 4,9-dimethyldodeca-2,4,6,8,10-pentaene-1,12-dial + 5,6-epoxy-3-hydroxy-9-apo-beta-caroten-9-one (rxn24501; gapfilling)
O2 + 3,5-dihydroxy-6,7-didehydro-12'-apo-beta-caroten-12'-al => (3S,5R,6R)-3,5-dihydroxy-6,7-didehydro-5,6-dihydro-9-apo-beta-caroten-9-one + 4,9-dimethyldodeca-2,4,6,8,10-pentaene-1,12-dial (rxn24504; gapfilling)
O2 + all-trans-8'-Apo-beta-carotenal => beta-Ionone + (2E,4E,6E,8E,10E,12E)-2,6,11-trimethyltetradeca-2,4,6,8,10,12-hexaenedial (rxn24505; gapfilling)
NAD + TETRA-H-BIOPTERIN <=> NADH + H+ + BIOPTERIN (rxn24516; gapfilling)
H2O + 2-hydroxyacyl-glutathiones <=> GSH + 2-Hydroxy-carboxylates (rxn24519; gapfilling)
C2-Proteins <=> C2a-Proteins + C2b-Proteins (rxn24524; gapfilling)
Acceptor + Pyranoses <=> 2-Dehydropyranoses + Donor-H2 (rxn24532; gapfilling)
Acceptor + Pyranosides <=> 3-Dehydropyranosides + Donor-H2 (rxn24533; gapfilling)
Acceptor + Pyranoses <=> 23-Didehydropyranoses + Donor-H2 (rxn24534; gapfilling)
Acceptor + Pyranoses <=> 3-Dehydropyranoses + Donor-H2 (rxn24535; gapfilling)
Acceptor + Pyranosides <=> 34-Didehydropyranosides + Donor-H2 (rxn24536; gapfilling)
Shikimate + NAD-P-OR-NOP <=> H+ + 3-Dehydroshikimate + NADH-P-OR-NOP (rxn24538; gapfilling)
2 cis-4-Hydroxy-D-proline + Acceptor <=> 4 H+ + 2 1-Pyrroline-4-hydroxy-2-carboxylate + Donor-H2 (rxn24555; gapfilling)
O2 + epsilon-Carotene + Donor-H2 <=> H2O + Acceptor + epsilon,epsilon-carotene-3-diol (rxn24575; gapfilling)
2 NH3 + Ni2+ + Precorrin 2 <=> 2 H2O + 3 H+ + pyrrocorphinate (rxn24587; gapfilling)
H2O => Resivit (rxn24616; gapfilling)
3 H+ + hexane-6-ol-1,3,4,6-tetracarboxylate <=> H2O + HTCA (rxn24626; gapfilling)
H2O + Glucosinolates <=> H+ + alpha-D-Glucose + THIOHYDROXIMATE-O-SULFATES (rxn24643; gapfilling)
No-Alkenyl-Thiohydroximate-O-Sulfates <=> Sulfate + Nitriles (rxn24645; gapfilling)
Alkenyl-Thiohydroximate-O-Sulfates <=> Sulfate + EPITHIONITRILES (rxn24646; gapfilling)
Acceptor + (-)-dihydroxyphaseic acid <=> Phaseic acid + Donor-H2 (rxn24654; gapfilling)
O2 + Torulene + Donor-H2 <=> H2O + 2 H+ + Acceptor + 4-ketotorulene (rxn24699; gapfilling)
NADPH + H+ + Rattex <=> NADP + Dihydrocoumarin (rxn24720; gapfilling)
Donor-H2 <=> H2S + Acceptor (rxn24736; gapfilling)
1-(9Z-octadecenoyl)-2-hexadecanoyl-3-O-beta-D-galactosyl-sn-glycerol <=> 2 H+ + 1-(9Z,12Z-octadecadienoyl)-2-hexadecanoyl-3-O-beta-D-galactosyl-sn-glycerol (rxn24761; gapfilling)
O2 + 2 (2Z)-3-(3,4-dihydroxyphenyl)prop-2-enoic acid => 2 H2O + 2 3-(2-propenoic acid)-o-benzoquinone (rxn24821; gapfilling)
3-(2-propenoic acid)-4,6-hydroxy cyclohexa-2,5-dienone => H2O + 3-(2-propenoic acid)-o-benzoquinone (rxn24823; gapfilling)
1,2-(9Z,12Z-octadecadienoyl)-3-O-beta-D-galactosyl-sn-glycerol <=> 2 H+ + 1-18:3-2-18:2-monogalactosyldiacylglycerol (rxn24865; gapfilling)
1,2-(9Z,12Z-octadecadienoyl)-3-O-beta-D-galactosyl-sn-glycerol <=> 2 H+ + 1-(9Z,12Z-octadecadienoyl)-2-(9Z,12Z,15Z-octadecatrienoyl)-3-O-beta-D-galactosyl-sn-glycerol (rxn24867; gapfilling)
NADPH + O2 + H+ + Demethylsuberosin => H2O + NADP + Marmesin (rxn24877; gapfilling)
Tetrachloromethane + Cu:PDTC <=> Cu:pyrimidine-2,6-bis(thiocarboxylate) radical + trichloromethyl radical (rxn24891; gapfilling)
Tetrachloromethane + Donor-H2 <=> H+ + Cl- + Acceptor + trichloromethyl radical (rxn24897; gapfilling)
H2O + Tetrachloromethane + Cu:PDTC <=> 2 H+ + Cl- + trichloromethanethiol + Cu:pyrimidine-2-thiocarboxylate, 6-carboxylate (rxn24900; gapfilling)
S-Adenosyl-L-methionine + 5-Hydroxyfurocoumarins <=> S-Adenosyl-homocysteine + 5-Methoxyfurocoumarins (rxn24930; gapfilling)
NADPH + H+ + p-Hydroxybenzalacetone <=> NADP + 4-hydroxyphenylbutan-2-one (rxn24942; gapfilling)
9(S)-HPOD <=> H2O + 9,10-EOD (rxn24961; gapfilling)
H2O + 9,10-EOD => 10-oxo-9-hydroxy-12Z-octadecenoic acid (rxn24962; gapfilling)
9(S)-HPOD => 9-Oxononanoic acid + (3Z)-nonenal (rxn24963; gapfilling)
NAD + (S)-Propane-1,2-diol <=> NADH + H+ + Acetol (rxn25047; gapfilling)
O2 + D-Tryptophan => N-Formylkynurenine (rxn25058; gapfilling)
NAD + (-)-lactol <=> NADH + H+ + Matairesinol (rxn25066; gapfilling)
NADPH + O2 + H+ + (+)-piperitol => 2 H2O + NADP + (+)-sesamin (rxn25078; gapfilling)
NADPH + O2 + H+ + Cyclohexane => H2O + NADP + Hexalin (rxn25079; gapfilling)
O2 + 2 H+ + (+)-piperitol => H2O + (+)-sesamolinol (rxn25083; gapfilling)
MONOMER-12960 <=> MONOMER-12965 + MONOMER-12966 + MONOMER-12967 + MONOMER-12968 (rxn25086; gapfilling)
O2 + H+ + Tryptamine + NADH-P-OR-NOP <=> H2O + Serotonin + NAD-P-OR-NOP (rxn25087; gapfilling)
Aromatic-amino-acid-esters <=> 2 Aromatic-Amino-Acids (rxn25093; gapfilling)
2 1-O,6-O-Digalloyl-beta-D-glucose <=> 1-O,2-O,6-O-Trigalloyl-beta-D-glucose + 6-O-galloylglucose (rxn25103; gapfilling)
O2 + 2 H+ + Pentagalloyl-beta-D-glucose <=> 2 H2O + Eugeniin (rxn25104; gapfilling)
NADPH + O2 + H+ + Deoxypodophyllotoxin => H2O + NADP + beta-peltatin (rxn25113; gapfilling)
NADPH + O2 + H+ + Deoxypodophyllotoxin => H2O + NADP + Podophyllotoxin (rxn25115; gapfilling)
H2O + 4-Nitrocatechol <=> Nitrite + Hydroxyquinol (rxn25119; gapfilling)
H2O + Methylparathion <=> H+ + PNP + O,O-dimethyl phosphorothionate (rxn25120; gapfilling)
H2O + Diethylphosphoric acid => H+ + Ethanol + ethylphosphate (rxn25122; gapfilling)
3 H+ + 6,8-dihydroxypurine => H2O + HYXN (rxn25124; gapfilling)
H2O + 6,8-dihydroxypurine => H+ + Urate (rxn25125; gapfilling)
2 H+ + 6,8-dihydroxypurine => H2O + 8-hydroxypurine (rxn25127; gapfilling)
2 H+ + 5-formyl-3-hydroxy-2-methylpyidine-4-carboxylate => 4-Pyridoxate (rxn25130; gapfilling)
S-Adenosyl-L-methionine + Cobalt-precorrin 7 <=> CO2 + S-Adenosyl-homocysteine + H+ + cobalt-precorrin-8x (rxn25131; gapfilling)
NADP + L-Lyxitol <=> NADPH + H+ + L-ARABINOSE (rxn25135; gapfilling)
NADP + Xylitol <=> NADPH + H+ + D-Xylose (rxn25136; gapfilling)
NADPH + H+ + geranylgeranyl-bacteriopheophytin <=> NADP + dihydrogeranylgeranyl-bacteriopheophytin (rxn25157; gapfilling)
NADPH + H+ + tetrahydrogeranylgeranyl-bacteriopheophytin => NADP + bacteriophaeophytin a (rxn25159; gapfilling)
H2O + NADPH + Mg-Protoporphyrin IX 13-monomethyl ester => NADP + 3 H+ + 13(1)-Hydroxy-Mg-protoporphyrin IX 13-monomethyl ester (rxn25160; gapfilling)
Phosphate + AMP <=> Adenine + Ribose 1,5-bisphosphate (rxn25163; gapfilling)
H2O + O-Carbamoyl-deacetylcephalosporin C <=> 2 H+ + 7a-Hydroxy-o-carbamoyl-deacetylcephalosporin C (rxn25167; gapfilling)
NADH + O2 + H+ + 3-Nitrotoluene <=> NAD + Nitrite + 4-Methylcatechol (rxn25168; gapfilling)
2 NADPH + 2 H+ + Nitrobenzol <=> H2O + 2 NADP + N-Hydroxyarylamine (rxn25169; gapfilling)
O2 + 2 H+ + 2-Nitrotoluene <=> Nitrite + 3-Methylcatechol (rxn25170; gapfilling)
H2O + cis,cis-2,4-Dihydroxy-5-methyl-6-oxo-2,4-hexadienoate => Pyruvate + H+ + 3-Oxo-2-methylpropanoate (rxn25171; gapfilling)
NADH + O2 + H+ + 2,6-DNT <=> NAD + Nitrite + 3-methyl-4-nitrocatechol (rxn25172; gapfilling)
4 H+ + 4-Nitrotoluene <=> H2O + 4-hydroxylaminotoluene (rxn25175; gapfilling)
NADPH + H+ + 4-Chloronitrobenzene <=> H2O + NADP + 1-chloro-4-nitrosobenzene (rxn25180; gapfilling)
H2O + o-Aminomuconate <=> NH3 + 2-Hydroxymuconate (rxn25186; gapfilling)
H2O + o-Aminomuconate => NH3 + (3Z)-2-oxohex-3-enedioate (rxn25192; gapfilling)
H+ + o-Hydroxylaminobenzoate + NADH-P-OR-NOP <=> H2O + Anthranilate + NAD-P-OR-NOP (rxn25193; gapfilling)
Baccatin III + (3R)-3-amino-3-phenylpropanoyl-CoA => CoA + N-debenzoyl-(3'-RS)-2'-deoxytaxol (rxn25197; gapfilling)
Clavaminate => (3R,5R)-clavaldehyde (rxn25217; gapfilling)
4 prop-2-enethial <=> 2-vinyl-[4H]-1,3-dithin + 3-vinyl-[4H]-1,2-dithin (rxn25222; gapfilling)
H2O + O2 + S-Allyl-L-cysteine <=> H2O2 + Alliin (rxn25223; gapfilling)
H2O + O2 + Cysteine, S-methyl- <=> H2O2 + 3-methylsulfinyl-L-alanine (rxn25224; gapfilling)
H2O + O2 + S-Allyl-L-cysteine <=> H2O2 + PRENSCO (rxn25226; gapfilling)
L-Cysteine + 1-Cyclopropene <=> S-Allyl-L-cysteine (rxn25231; gapfilling)
O2 + 2 H+ + Simazine => H2O + Acetaldehyde + Deisopropylatrazine (rxn25241; gapfilling)
H2O + H+ + Hydroxyatrazine <=> 2,4-Dihydroxy-6-(N'-ethyl)amino-1,3,5-triazine + 2-Propanamine (rxn25244; gapfilling)
Ethylmalonyl-CoA <=> (2S)-Methylsuccinyl-CoA (rxn25268; gapfilling)
5-aminooctanal <=> H2O + H+ + gamma-Coniceine (rxn25280; gapfilling)
S-Adenosyl-homocysteine + H+ + 1,3-dimethoxy-5-methylbenzene => S-Adenosyl-L-methionine + 3-methoxy 5 hydroxytoluene (rxn25309; gapfilling)
S-Adenosyl-L-methionine + Calycosin <=> S-Adenosyl-homocysteine + H+ + 7-hydroxy-4'5'-dimethoxyisoflavone (rxn25331; gapfilling)
S-Adenosyl-L-methionine + Calycosin => S-Adenosyl-homocysteine + 2',7-dihydroxy-4',5'-dimethoxyisoflavone (rxn25333; gapfilling)
rot-2'-enonate => 9-Demethylmunduserone (rxn25335; gapfilling)
rot-2'-enonate => 4'-hydroxy-rot-2'-enonate (rxn25336; gapfilling)
rot-2'-enonate => 5'-hydroxy-rot-2'-enonate (rxn25337; gapfilling)
2 H2O + L-lactide => 2 H+ + 2 L-Lactate (rxn25346; gapfilling)
O2 + 1,3,8-Trihydroxy-6-methylanthrone => H2O + Emodin (rxn25348; gapfilling)
O2 + 2 1,3,8-Trihydroxy-6-methylanthrone => 2 H2O + emodin dianthrone (rxn25349; gapfilling)
1-4-Dihydroxy-2-naphthoate <=> CO2 + H+ + 1,4-Naphthoquinone (rxn25368; gapfilling)
Lawsone => 1-4-Dihydroxy-2-naphthoate (rxn25374; gapfilling)
methylphoracetophenone => Malonyl-CoA (rxn25377; gapfilling)
2 methylphoracetophenone => 4 H+ + 2-acetyl-4-(3-acetyl-2,4,6-trihydroxy-5-methylphenyl)-3,5-dihydroxy-4-methylcyclohexa-2,5-dien-1-one (rxn25378; gapfilling)
validone => 2 H+ + valienone (rxn25388; gapfilling)
ATP + validone => ADP + H+ + validone-7-phosphate (rxn25390; gapfilling)
2 H2O + TCE => 5 H+ + Trichloroacetate (rxn25395; gapfilling)
NADPH + O2 + TCE <=> NADP + H+ + Cl- + Dichloroacetate (rxn25396; gapfilling)
H2O + TCE <=> Trichloroethanol (rxn25398; gapfilling)
7-hydroxyisoflavones + beta-D-apiofuranosyl-(1->6)-D-glucose => H2O + 7-beta-D-apiofuranosyl-(1->6)-beta-D-glucopyranosyloxy) isoflavonoid (rxn25401; gapfilling)
H+ + CDP-4-dehydro-3,6-dideoxy-D-glucose + NADH-P-OR-NOP <=> CDPparatose + NAD-P-OR-NOP (rxn25403; gapfilling)
H+ + CDP-4-dehydro-3,6-dideoxy-D-glucose epimer + NADH-P-OR-NOP <=> CDP-ascarylose + NAD-P-OR-NOP (rxn25405; gapfilling)
H2O + dalcochinin glucoside => 12-dihydroamorphigenin + D-Glucose (rxn25406; gapfilling)
H2O + dalpatein 7-O-beta-D-apiofuranosyl-(1->6)-beta-D-glucopyranoside => H+ + beta-D-apiofuranosyl-(1->6)-D-glucose + 6,2'-dimethoxy-4',5'-methylenedioxyisoflavone (rxn25407; gapfilling)
alpha-(Methylenecyclopropyl)glycine => 2-(2-methylidenecyclopropyl)-2-oxoacetate (rxn25432; gapfilling)
NADPH + (S)-Autumnaline <=> NADP + 3 H+ + (S)-isoandrocymbine (rxn25449; gapfilling)
NADPH + O2 + H+ + 2-nonaprenylphenol => H2O + NADP + 2-nonaprenyl-6-hydroxyphenol (rxn25466; gapfilling)
3beta-Hydroxy-9beta-pimara-7,15-diene-19,6beta-olide + NAD-P-OR-NOP <=> H+ + Momilactone A + NADH-P-OR-NOP (rxn25484; gapfilling)
ATP + N-acetyl-D-hexosamines => ADP + H+ + N-acetyl-a-D-hexosamine-1-phosphates (rxn25488; gapfilling)
O2 + 4,4'-Diaponeurosporene + Donor-H2 <=> H2O + 4,4'-Diaponeurosporen-4-al + Acceptor (rxn25489; gapfilling)
H+ + epoxypseudoisoeugenol-2-methylbutyrate => 2-Methylbutyrate + pseudoisoeugenol (rxn25505; gapfilling)
Cathinone + Donor-H2 <=> Cathine + Acceptor (rxn25506; gapfilling)
coenzyme-Q7 + Donor-H2 <=> Acceptor + ubiquinol(7) (rxn25511; gapfilling)
PPi + glycyl-AMP => ATP + Glycine + H+ (rxn25528; gapfilling)
S-Adenosyl-L-methionine + 31-O-demethylFK-506 <=> S-Adenosyl-homocysteine + H+ + FK506 (rxn25531; gapfilling)
L-5-benzyl-hydantoin <=> D-5-benzyl-hydantoin (rxn25534; gapfilling)
NADPH + O2 + H+ + Dihydrocarvones => H2O + NADP + 4-isopropenyl-7-methyloxepan-2-one (rxn25537; gapfilling)
H2O + (4R,7R)-4-Isopropenyl-7-methyl-2-oxo-oxepanone => H+ + (3R,6R)-6-hydroxy-3-isopropenylheptanoate (rxn25539; gapfilling)
H2O + (4S,7R)-4-Isopropenyl-7-methyl-2-oxo-oxepanone => H+ + (3S,6R)-6-hydroxy-3-isopropenyl-heptanoate (rxn25540; gapfilling)
NADPH + O2 + H+ + Iso-dihydrocarvones => H2O + NADP + 6-isopropenyl-3-methyloxepan-2-one (rxn25541; gapfilling)
(3R,6R)-3-isopropenyl-4-hydroxy-hexano-6-lactone => H+ + (3R)-3-Isopropenyl-6-oxoheptanoate (rxn25558; gapfilling)
H2O + (3S,6S)-6-Isopropenyl-3-methyl-2-oxo-oxepanone => H+ + CPD-10072 (rxn25564; gapfilling)
H2O + (3S,6R)-6-Isopropenyl-3-methyl-2-oxo-oxepanone => H+ + CPD-10071 (rxn25565; gapfilling)
3'-amino-3'-deoxy ATP => 3'-Keto-3'-deoxy-ATP (rxn25574; gapfilling)
H2O + 3'-amino-3'-deoxy ATP => PPi + H+ + 3'-Amino-3'-deoxy-AMP (rxn25575; gapfilling)
CDP-N-methyl-L-glucosamine => CDP-glucose (rxn25592; gapfilling)
O-1,4-alpha-L-Dihydrostreptosyl-streptidine 6-phosphate + CDP-N-methyl-L-glucosamine <=> H+ + CDP + Dihydrostreptomycin 6-phosphate (rxn25594; gapfilling)
Germacradienol <=> Acetone + (1S,4aS,8aS)-1,4a-dimethyl-1,2,3,4,4a,5,6,8a-octahydronaphthalene (rxn25599; gapfilling)
norsolorinate anthrone => Acetyl-CoA (rxn25601; gapfilling)
2 H+ + hexanoyl-1,3,6,8-tetrahydroxy-anthraquinone + NADH-P-OR-NOP <=> (1'S)-averantin + NAD-P-OR-NOP (rxn25602; gapfilling)
NADPH + O2 + (1'S,5'S)-averufin <=> H2O + NADP + hydroxyversicolorone (rxn25612; gapfilling)
NADP + 3-Hydroxy-octanoyl-ACPs <=> NADPH + H+ + 3-oxooctanoyl-acp (rxn25641; gapfilling)
NADP + R-3-Hydroxypalmitoyl-ACPs <=> NADPH + H+ + 3-oxohexadecanoyl-acp (rxn25649; gapfilling)
H2O + Petroselinoyl-ACPs <=> 2 H+ + Petroselinic acid + ACP (rxn25656; gapfilling)
NADP + Petroselinoyl-ACPs <=> NADPH + H+ + Petrosel-2-enoyl-ACPs (rxn25659; gapfilling)
NADP + R-3-hydroxy-cis-vaccenoyl-ACPs <=> NADPH + H+ + 3-oxo-cis-vaccenoyl-ACPs (rxn25661; gapfilling)
R-3-hydroxy-cis-vaccenoyl-ACPs => H2O + a cis-vaccen-2-enoyl-[acp] (rxn25662; gapfilling)
methoxyfuraneol (enol form) => methoxyfuraneol (keto form) (rxn25675; gapfilling)
2 H+ + 2,5-dimethyl-4-hydroxy-3(2H)-furanone 6'O-malonyl-beta-D-glucopyranoside => beta-D-Glucose + 4-hydroxy-2,5-dimethyl-3(2H)-furanone (rxn25676; gapfilling)
H2O + O2 + Diamines <=> NH3 + H2O2 + Monoamines (rxn25693; gapfilling)
dihydrosorgoleone <=> 2 H+ + 2-hydroxy-5-methoxy-3-[(Z,Z)-8',11',14'-pentadecatriene]-p-benzoquinone (rxn25708; gapfilling)
O2 + Thalianol + NADH-P-OR-NOP <=> H2O + NAD-P-OR-NOP + Thalian-diols (rxn25714; gapfilling)
NADP + R-3-hydroxystearoyl-ACPs <=> NADPH + H+ + 3-Oxostearoyl-[acp] (rxn25718; gapfilling)
R-3-hydroxystearoyl-ACPs <=> H2O + (2E)-Octadecenoyl-[acp] (rxn25719; gapfilling)
H+ + N,N-dihydroxy-L-isoleucine => H2O + CO2 + (E)-2-methylbutanal oxime (rxn25727; gapfilling)
2 H+ + Malonyl-CoA + Hexanoyl-ACP => CoA + CO2 + 3-oxooctanoyl-acp (rxn25738; gapfilling)
Malonyl-CoA + Malonate-Decarboxylases-Thiol-Form <=> CoA + Malonate-Decarboxylases-Malonyl-Form (rxn25791; gapfilling)
NADH + O2 + H+ + EDS => H2O + NAD + Sulfite + Sulfoacetaldehyde (rxn25794; gapfilling)
2 H+ + Trinitrotoluene <=> H2O + 2-NO-4,6-dinitrotoluene (rxn25800; gapfilling)
2 H+ + Trinitrotoluene <=> H2O + 4-NO-2,6-dinitrotoluene (rxn25805; gapfilling)
H2O + DMSP-CoA => CoA + H+ + DMSP (rxn25822; gapfilling)
2 H2O + DMSP-CoA => CoA + 2 H+ + Methyl sulfide + Hydracrylic acid (rxn25823; gapfilling)
D-5-Monosubstituted-Hydantoins <=> L-5-Monosubstituted-Hydantoins (rxn25836; gapfilling)
ThiF-Proteins + ThiS-ThiI-disulfides <=> Sulfur-Carrier-Proteins-ThiI + ThiS-ThiF-disulfides (rxn25840; gapfilling)
H+ + 7alpha,12alpha-Dihydroxy-5beta-cholestan-3-one + NADH-P-OR-NOP <=> 3alpha,7alpha,12alpha-Trihydroxycoprostane + NAD-P-OR-NOP (rxn25841; gapfilling)
S-Adenosyl-L-methionine + 3',4',5,6-Tetrahydroxy-3,7-dimethoxyflavone <=> S-Adenosyl-homocysteine + H+ + Chrysosplenol C (rxn25854; gapfilling)
NADH + H+ + 4-Vinylphenol => NAD + p-Ethylphenol (rxn25876; gapfilling)
H+ + GDP-D-mannuronate <=> GDP-guluronate (rxn25877; gapfilling)
H+ + 7alpha-Hydroxy-5beta-cholestan-3-one + NADH-P-OR-NOP <=> 5beta-Cholestane-3alpha,7alpha-diol + NAD-P-OR-NOP (rxn25879; gapfilling)
(25S)-3alpha,7alpha-Dihydroxy-5beta-cholestanoyl-CoA + Acceptor <=> (24E)-3alpha,7alpha-dihydroxy-5beta-cholest-24-enoyl-CoA + Donor-H2 (rxn25883; gapfilling)
NADH + O2 + H+ + 1,3-Dichlorobenzene => NAD + 1,3-dichlorobenzene dihydrodiol (rxn25893; gapfilling)
NAD + 1,3-dichlorobenzene dihydrodiol => NADH + H+ + 3,5-Dichlorocatechol (rxn25894; gapfilling)
H+ + 2-Chloro-cis,cis-muconate <=> (+)-2-chloromuconolactone (rxn25895; gapfilling)
H+ + 2-Chloro-cis,cis-muconate => (+)-5-chloromuconolactone (rxn25898; gapfilling)
2-Chloro-5-oxo-2,5-dihydrofuran-2-acetate <=> CO2 + Cl- + Protoanemonin (rxn25899; gapfilling)
NADH + O2 + H+ + 1,2,4,5-tetrachlorobenzene => NAD + 1,2,4,5-tetrachlorobenzene dihydrodiol (rxn25904; gapfilling)
NADH + O2 + H+ + o-Dichlorobenzene => NAD + 1,2-dichlorobenzene dihydrodiol (rxn25906; gapfilling)
NADH + O2 + H+ + 1,2,3-Trichlorobenzene => NAD + 1,2,3-trichlorobenzene dihydrodiol (rxn25908; gapfilling)
NADH + 2,5-Dichloro-4-oxohex-2-enedioate <=> NAD + Cl- + 5-chloromaleylacetate (rxn25914; gapfilling)
O2 + 3-chloro-5-methylcatechol => 2 H+ + 2-chloro-4-methyl-cis,cis-muconate (rxn25916; gapfilling)
NADH + O2 + H+ + 1-chloro-3-methylbenzene => NAD + 5-chloro-3-methyl benzene dihydrodiol (rxn25925; gapfilling)
NADH + O2 + H+ + 1-chloro-3-methylbenzene => H2O + NAD + 3-chlorobenzyl alcohol (rxn25927; gapfilling)
NADH + O2 + 2 H+ + 4-chlorosalicylate => H2O + NAD + CO2 + 4-Chlorocatechol (rxn25932; gapfilling)
H2O + 2-Chloro-5-oxo-2,5-dihydrofuran-2-acetate <=> 2 H+ + Cl- + Maleylacetate (rxn25933; gapfilling)
NADH + O2 + 2 H+ + 5-chlorosalicylate => H2O + NAD + CO2 + 4-Chlorocatechol (rxn25934; gapfilling)
H2O + Protein-Phosphoserines <=> Phosphate + Protein-L-serines (rxn25937; gapfilling)
H2O + Protein-Phosphothreonines <=> Phosphate + Proteins-L-Threonines (rxn25938; gapfilling)
O2 + Alditols <=> H2O2 + Aldoses (rxn25940; gapfilling)
H2O + Thioglucosides <=> Sugar + Thiols (rxn25945; gapfilling)
3-Isopropenyl-4H-hexano-lactones => H+ + 3-Isopropenyl-6-oxoheptanoates (rxn25949; gapfilling)
NADH + O2 + H+ + Propene => H2O + NAD + 12-EPOXYPROPANE (rxn25950; gapfilling)
H2O + 7-isopropyl-4-methyloxepan-2-ones => H+ + 6-Hydroxy-37-dimethyloctanoate (rxn25959; gapfilling)
H2O => beta-D-Fructose (rxn25960; gapfilling)
Lactoyl-CoAs <=> H2O + Acrylyl-CoA (rxn25961; gapfilling)
H2O + N-Acetylneuraminate 9-phosphate <=> Phosphate + Neu5Ac (rxn25963; gapfilling)
H2O + H+ + tRNA-Arg-adenosine34 <=> NH3 + tRNA-Arg-inosine34 (rxn25976; gapfilling)
NAD + Pyruvate-dehydrogenase-dihydrolipoate <=> NADH + H+ + Pyruvate-dehydrogenase-lipoate (rxn25977; gapfilling)
S-Adenosyl-L-methionine + Protein-L-glutamine <=> S-Adenosyl-homocysteine + H+ + Protein-N5-methyl-L-glutamine (rxn25984; gapfilling)
H2O + Bis-4-nitrophenyl phosphate => H+ + PNP + 4-Nitrophenyl phosphate (rxn25985; gapfilling)
All-tRNAs <=> tRNA-Dihydrouridines (rxn25986; gapfilling)
7-Aminomethyl-7-carbaguanine + Guanine34-in-tRNA-with-GUN-anticodon <=> Guanine + tRNA-with-7-aminomethyl-7-deazaguanine (rxn25987; gapfilling)
H2O + DNA containing a base with lesion <=> base with lesion + DNA-containing-abasic-Sites (rxn25993; gapfilling)
NADPH + H+ + ethyl-2-methylacetoacetate <=> NADP + ethyl-(2R)-methyl-(3S)-hydroxybutanoate (rxn25994; gapfilling)
ATP + 2 H+ + TusE-S-sulfanylcysteine + tRNA-uridine34 <=> PPi + AMP + TusE-L-cysteine + tRNA-2-thiouridine34 (rxn26002; gapfilling)
2 H2O + CoA + 2-[(1R,6S)-1,6-dihydroxycyclohexa-2,4-dien-1-yl]acetyl-coA => Acetyl-CoA + 3 H+ + (3S)-3-Hydroxyadipyl-CoA (rxn26003; gapfilling)
ATP + UDP-MurNAc + L-Ala-D-Glu-meso-A2pm => ADP + Phosphate + H+ + UDP-N-acetylmuramoyl-L-alanyl-D-gamma-glutamyl-meso-2-6-diaminopimelate (rxn26012; gapfilling)
AP site on DNA created by glycosylase in repair process <=> AP site removed from DNA (rxn26014; gapfilling)
DNA-with-Uracils <=> Uracil + AP-Site-Created (rxn26015; gapfilling)
Damaged-DNA-Pyrimidine <=> DNA-containing-a-Apyrimidinic-Sites (rxn26016; gapfilling)
Damaged-DNA <=> AP-Site-Created (rxn26017; gapfilling)
DNA-with-Holiday-Junctions <=> DNA-Segment-Placeholder (rxn26018; gapfilling)
Double-Stranded-DNAs <=> 5-phosphooligonucleotides (rxn26019; gapfilling)
Unstable-RecA-Filament-DNA-Complex <=> Stabilized-RecA-Filament-DNA-Complex (rxn26020; gapfilling)
DNA with lesion <=> DNA without lesion (rxn26022; gapfilling)
DNA with lesion <=> DNA with lesion resolved through Rec-mediated pathway (rxn26023; gapfilling)
a mismatched DNA base pair <=> a properly matched DNA base pair (rxn26024; gapfilling)
DNA-With-G-A-Mismatch <=> DNA-With-Mismatched-Adenine (rxn26025; gapfilling)
H2O + 5-phenylhydantoin <=> H+ + corresponding carbamoyl amino acid (rxn26028; gapfilling)
H2O + 3-Sulfinoalanine <=> L-Alanine + Sulfite (rxn26029; gapfilling)
DNA-With-Recognition-Site <=> Cleaved-DNA (rxn26031; gapfilling)
DNA-With-Recognition-Site <=> DNA-Cleaved-Recognition-Site (rxn26032; gapfilling)
NADH + Ox-Hybrid-Cluster-Proteins <=> NAD + Red-Hybrid-Cluster-Proteins (rxn26036; gapfilling)
H2O + CPD-12991 <=> Aspartate + Amino-Acids-20 (rxn26043; gapfilling)
Formate + H+ + Acceptor <=> CO2 + Donor-H2 (rxn26046; gapfilling)
H2O + a-precursor-of-large-subunit-of-hydrogen <=> C-terminal-32-aminoacid-Peptides + Precursor-of-hydrogenase-3 (rxn26047; gapfilling)
O2 + Chromium (VI) + 2 NADH-P-OR-NOP <=> H2O2 + Chromium (III) + 2 NAD-P-OR-NOP (rxn26048; gapfilling)
H2O + peptidoglycan D-alanyl-DAP crosslink <=> peptidoglycan tetrapeptide, glycan chain 1 + peptidoglycan tetrapeptide, glycan chain 2 (rxn26052; gapfilling)
H2O + GMP-N-epsilon-(N-alpha-acetyl lysine methyl ester) 5'-phosphoramidate => GMP + N-alpha-acetyl lysine methyl ester (rxn26070; gapfilling)
ATP + Supercoiled-Duplex-DNAs <=> ADP + Phosphate + Single-Stranded-DNAs (rxn26076; gapfilling)
H2O + NADH => AMP + 2 H+ + NMNH (rxn26081; gapfilling)
Double-Stranded-DNAs <=> 5-Phosphomononucleotides + Single-Stranded-DNAs (rxn26089; gapfilling)
N-ethylsuccinimide => 2 H+ + N-Ethylmaleimide (rxn26099; gapfilling)
IS30-Insertion-Sequences <=> IS30-with-Integrated-Transposon (rxn26122; gapfilling)
S-Adenosyl-L-methionine + tRNA-containing-5-CarbMeAminome-2-ThioU <=> S-Adenosyl-homocysteine + tRNA-Containing-5MeAminoMe-2-ThioU (rxn26124; gapfilling)
H2O + DNA-with-Alkylated-Adenines <=> 3-Methyladenine + DNA-containing-a-Purinic-Sites (rxn26131; gapfilling)
CPD0-1174 <=> CPD0-1175 + CPD0-1176 (rxn26132; gapfilling)
2 H2O + NH3 + 6 Cytochromes-C552-Ox <=> 7 H+ + Nitrite + 6 Cytochromes-C552-Red (rxn26137; gapfilling)
2 ATP + H+ => PPi + AppppA (rxn26140; gapfilling)
ATP + ADP + H+ => PPi + ApppA (rxn26142; gapfilling)
H2O + GlcNAc-1,6-anhMurNAc-L-Ala-gamma-D-Glu-DAP-D-Ala <=> N-acetyl-beta-D-glucosamine(anhydrous)-N-acetylmuramate + L-Ala-gamma-D-Glu-DAP-D-Ala (rxn26147; gapfilling)
H2O + chitobiose-6-phosphate => N-Acetyl-D-glucosamine 6-phosphate + N-Acetyl-beta-D-glucosamine (rxn26152; gapfilling)
L-idarate <=> Glucarate (rxn26300; gapfilling)
alpha-L-fucopyranose <=> beta-L-fucopyranose (rxn26305; gapfilling)
S-Adenosyl-L-methionine + rRNA-Holder <=> S-Adenosyl-homocysteine + N2-Methyladenine-containing-rRNAs (rxn26309; gapfilling)
O2 + (S)-2-Hydroxyglutarate => 2-Oxoglutarate + H2O2 (rxn26313; gapfilling)
2 NADH + 2 H+ + Methyl red => 2 NAD + Anthranilate + p-Amino-N,N-dimethylaniline (rxn26314; gapfilling)
NADP + methyl-1,4-benzoquinol => NADPH + 3 H+ + methyl-1,4-benzoquinone (rxn26316; gapfilling)
2-trans,5-cis-tetradecadienoyl-CoA <=> 3,5-tetradecadienoyl-CoA (rxn26330; gapfilling)
H2O + 2-trans,5-cis-tetradecadienoyl-CoA <=> 3-hydroxy-5-cis-tetradecenoyl-CoA (rxn26331; gapfilling)
S-Adenosyl-L-methionine + Nonmethylated-Ribosomal-Protein-L11s <=> S-Adenosyl-homocysteine + Methylated-Ribosomal-Protein-L11s (rxn26344; gapfilling)
Pre-crRNAs <=> crRNAs (rxn26346; gapfilling)
S-Adenosyl-L-methionine + rRNA-Holder <=> S-Adenosyl-homocysteine + N6N6-Dimethyladenine-Containing-rRNAs (rxn26347; gapfilling)
H2O + NAD + 3-Hydroxypropanal <=> NADH + 2 H+ + Hydracrylic acid (rxn26348; gapfilling)
ATP + 4-5-dihydroxy-2-3-pentanedione => ADP + H+ + 4-hydroxy-2,3-pentanedione-5-phosphate (rxn26350; gapfilling)
ADP + Phosphate + Malonyl-CoA => ATP + 2 H+ + H2CO3 + Pimeloyl-CoA (rxn26353; gapfilling)
H2O + mRNAs <=> PPi + mRNAs-with-5-monophosphate (rxn26354; gapfilling)
2 GSH + 2-hydroxyethyldisulfide <=> Oxidized glutathione + 2 Thioglycol (rxn26362; gapfilling)
NADP + H4-MPt <=> NADPH + H+ + 7,8-dihydromonapterin (rxn26379; gapfilling)
H2O + Guanosine 5'-triphosphate,3'-diphosphate => PPi + GTP + H+ (rxn26396; gapfilling)
(nothing) <=> CPD0-2351 (rxn26399; gapfilling)
(nothing) <=> CPD0-2352 (rxn26408; gapfilling)
NADPH + H+ + 3-Hydroxypropanal <=> NADP + 1,3-Propanediol (rxn26410; gapfilling)
2 H2O + NADP + 2-Oxepin-2(3H)-ylideneacetyl-CoA => NADPH + 2 H+ + 3-Oxo-5,6-dehydrosuberyl-CoA (rxn26414; gapfilling)
S-Adenosyl-L-methionine + 16S-rRNA-guanine-966 <=> S-Adenosyl-homocysteine + H+ + 16S-rRNA-N2-methylguanine966 (rxn26415; gapfilling)
RNASE-E-MRNA-PROCESSING-SUBSTRATE <=> RNASE-E-PROCESSING-PRODUCT-MRNA + ssRNAs (rxn26416; gapfilling)
9S-RRNA <=> 5S-rRNAs + 2 ssRNAs (rxn26418; gapfilling)
RNASE-G-DEGRADATION-SUBSTRATE-MRNA <=> 2 ssRNAs (rxn26420; gapfilling)
RNASE-II-POLY-A-SUBSTRATE-MRNA <=> AMP + RNASE-II-SUBSTRATE-WITH-NO-POLY-A-TAIL (rxn26421; gapfilling)
MUTATED-TRNA <=> Nucleoside-Monophosphates (rxn26422; gapfilling)
23S-rRNAs <=> 2 ssRNAs (rxn26423; gapfilling)
rRNA-Holder <=> 2 ssRNAs (rxn26425; gapfilling)
YHAV-DEGRADATION-SUBSTRATE-MRNA <=> 2 ssRNAs (rxn26427; gapfilling)
YHAV-DEGRADATION-SUBSTRATE-RRNA <=> 2 ssRNAs (rxn26428; gapfilling)
GSH + bromoacetate <=> H+ + HBr + 2-S-Glutathionyl acetate (rxn26429; gapfilling)
H2O + 3-Phosphonooxypyruvate <=> Phosphate + Hydroxypyruvate (rxn26434; gapfilling)